SNR61 (SGD:S000006452)
GO-CAM causal activity model. Organism: Saccharomyces cerevisiae S288C.

Annotated activities:
- SNR61 acts in rRNA methylation [mutant phenotype: PMID 10024243]
- SNR61 has rRNA 2'-O-ribose methylation guide activity [match to sequence model: PMID 10024243]
Other statements:
- SNR61 (located in nucleolus) [curator inference: PMID 10024243]
- SNR61 (part of box C/D methylation guide snoRNP complex) [curator inference: PMID 10024243]